MNXR205694: reaction in the MetaNetX namespace

Reaction: ADP-beta-D-ribose + Protein-L-Arginine = Protein-Omega-N-(Adenosine-5-Diphosphate-D-Ribosyl)-L-Arginine + H2O
Mass and charge balanced.
Compounds:
- ADP-beta-D-ribose (MNXM1104545; chebi:191409), C15H23N5O14P2, charge 0, SMILES NC1=C2N=CN([C@@H]3O[C@H](COP(=O)(O)OP(=O)(O)OC[C@H]4O[C@@H](O)[C@H](O)[C@@H]4O)[C@@H](O)[C@H]3O)C2=NC=N1
- Protein-L-Arginine (MNXM1563713; vmhM:M00197), C7H13N5O2*2, charge 0, SMILES [*]NC(=O)[C@H](CCCN/C(N)=N/[H])NC([*])=O
- Protein-Omega-N-(Adenosine-5-Diphosphate-D-Ribosyl)-L-Arginine (MNXM1563724; vmhM:M00215), C22H34N10O15P2*2, charge 0, SMILES [*]NC(=O)[C@H](CCCN/C(=N/[H])N[C@H]1O[C@H](COP(=O)(O)OP(=O)(O)OC[C@H]2O[C@@H](N3C=NC4=C3N=CN=C4N)[C@H](O)[C@@H]2O)[C@@H](O)[C@H]1O)NC([*])=O
- H2O (WATER; mnx:WATER), H2O, charge 0, SMILES [H]O[H]

The same reaction in each source database:
- VMH HMR_7624: Water + Protein-Omega-N-(Adenosine-5-Diphosphate-D-Ribosyl)-L-Arginine => ADPribose + Protein-L-Arginine
